# GalR/GalS regulon

Organism: Salmonella typhimurium LT2
Source: RegPrecise 3
Regulator type: Transcription factor
Regulation mode: repressor (activator)
Size: 7 genes in 4 operons
Method: comparative genomics reconstruction; positions are relative to the first gene's start codon

Regulated operons:
Operon galS
  Site: GGCTGTAACCGTTTCCATCC at -121 (score 5.4)
  galS (STM2191): galactose operon repressor galS
Operon galP
  Sites: TCATGAAAGCGGTTACATTC at -283 (score 4.7); CAGTGTAAACGATTACACCA at -101 (score 6.1)
  galP (STM3091): galactose transporter
Operon galR
  Site: TAATGTAAGCGTTTACCCAC at -33 (score 5.3)
  galR (STM3011): galactose operon repressor galR
Operon galE-galT-galK-galM
  Site: GTGTGTAAACGATTCCACTA at -96 (score 6.4)
  galE (STM0776): UDP-galactose-4-epimerase
  galT (STM0775): galactose-1-phosphate uridylyltransferase
  galK (STM0774): galactokinase
  galM (STM0773): galactose-1-epimerase (mutarotase)

Biological process: Galactose utilization
Effector: Galactose
Regulator family: LacI
Regulator locus tag: STM3011, STM2191
Regulog: GalR/GalS - Enterobacteriales
